MNXR109754: R05674

Reaction: S-adenosyl-L-homocysteine (MNXM1102167) + H(+) (MNXM1) + N-Acetyl-O-demethylpuromycin-5'-phosphate (MNXM63536) = S-adenosyl-L-methionine (MNXM1363767) + N-Acetyl-N6,O-didemethylpuromycin-5'-phosphate (MNXM63534)
Mass and charge balanced.
Compounds:
- S-adenosyl-L-homocysteine (MNXM1102167; chebi:57856), C14H20N6O5S, charge 0, SMILES NC1=NC=NC2=C1N=CN2[C@@H]1O[C@H](CSCC[C@H]([NH3+])C(=O)[O-])[C@@H](O)[C@H]1O
- H(+) (MNXM1; mnx:PROTON), H, charge 1, SMILES [H+]
- N-Acetyl-O-demethylpuromycin-5'-phosphate (MNXM63536; keggC:C07030), C23H30N7O9P, charge 0, SMILES CC(=O)N[C@@H](CC1=CC=C(O)C=C1)C(=O)N[C@H]1[C@@H](O)[C@H](N2C=NC3=C2N=CN=C3N(C)C)O[C@@H]1COP(=O)(O)O
- S-adenosyl-L-methionine (MNXM1363767; chebi:59789), C15H23N6O5S, charge 1, SMILES C[S+](CC[C@H]([NH3+])C(=O)[O-])C[C@H]1O[C@@H](N2C=NC3=C2N=CN=C3N)[C@H](O)[C@@H]1O
- N-Acetyl-N6,O-didemethylpuromycin-5'-phosphate (MNXM63534; keggC:C07029), C22H28N7O9P, charge 0, SMILES CNC1=NC=NC2=C1N=CN2[C@@H]1O[C@H](COP(=O)(O)O)[C@@H](NC(=O)[C@H](CC2=CC=C(O)C=C2)NC(C)=O)[C@H]1O
EC numbers: 2.-.-.-

The same reaction in each source database:
- KEGG R05674: N-Acetyl-N6,O-didemethylpuromycin-5'-phosphate + S-Adenosyl-L-methionine <=> N-Acetyl-O-demethylpuromycin-5'-phosphate + S-Adenosyl-L-homocysteine
- ModelSEED rxn03944 (R05674): S-Adenosyl-L-methionine + N-Acetyl-N6,O-didemethylpuromycin-5'-phosphate = S-Adenosyl-homocysteine + H+ + N-Acetyl-O-demethylpuromycin-5'-phosphate
